Events in order:
1. Molecular initiating event: Neuropathy target esterase, inhibited [molecular level]
2. Key event: Lysolecithin, increased [cellular level]
3. Key event: Lysolecithin cell membrane integration, increased [cellular level]
4. Key event: Oligodendrocyte death, increased [cellular level]
5. Key event: Demyelination, increased [cellular level]
6. Adverse outcome: Delayed neuropathy, increased [individual level]

Causal links:
- Neuropathy target esterase, inhibited leads to Lysolecithin, increased (adjacent, evidence moderate)
- Lysolecithin, increased leads to Lysolecithin cell membrane integration, increased (adjacent, evidence moderate)
- Lysolecithin cell membrane integration, increased leads to Oligodendrocyte death, increased (adjacent, evidence moderate)
- Oligodendrocyte death, increased leads to Demyelination, increased (adjacent, evidence high)
- Demyelination, increased leads to Delayed neuropathy, increased (adjacent, evidence high)

Prototypical stressors: Organophosphates (CAS 56-38-2, 96-64-0)

Taxa (evidence): Mus musculus, Homo sapiens
Sex: Unspecific

Name: Inhibition of neuropathy target esterase leading to delayed neuropathy via lysolecithin cell membrane integration
Adverse outcome pathway 543, AOP-Wiki. Short name: Inhibition of NTE leading to delayed neuropathy via LPS cell membrane integration

Abstract:
Organophosphate pesticides remain a major concern for their neurotoxicity with many chemicals being restricted in their use worldwide. This AOP provides a valuable tool to help understand a possible mechanism contributing to delayed neuropathy which could aid in improving disease outcomes in those afflicted with OPIDN. Despite the support in essentiality, biological plausibility, and empirical evidence that is available, additional research could be made on establishing dose-response relationships between elevated LPC and cell membrane integration and improvement of the KER description between oligodendrocyte death and demyelination. These data would help characterize the relevancy of these molecular events to prevent full neuropathy progression and increase confidence in the relationships proposed throughout the AOP, establishing a series of KEs that could be used in subsequent AOP developments relating to neurotoxicity.
There are notable differences in the construction of this AOP compared to some of the major conclusions of mechanisms in the literature. Whereas many articles cite axonal degeneration as a primary pathway warranting investigation, this AOP focuses instead on the demyelinating lesions and how they contribute to disease progression (Faria, et al., 2018; Richardson, et al., 2020). Development of a parallel AOP investigating the molecular connections between NTE inhibition and the frequently described axonopathy merits further investigation and development of this AOP would help strengthen the overall understanding of disease progression in OPIDN. In general, the AOP described herein can, and should be, considered in the context of previously described AOP networks for organophosphate esters as a way to strengthen the neurotoxicity endpoint and begin to establish clear KEs, which is a major feature the current networks are lacking.

Background:
OPIDN is a somewhat rare but serious disease with over 70,000 reported cases in the past century, although this is thought to be underestimated as there is a disproportionately high use of organophosphate pesticides in developing countries but over half of these reported cases came from the United States alone (Merwin, Obis, Nunez, & Re, 2017). When OPIDN does occur, delayed neuropathy can present in various degrees of severity with not only incredibly painful physical symptoms but also emotional distress as cramping and muscle pains progress to weakness and, in severe cases, paralysis. While some people make a full recovery from OPIDN, the residual sensory and autonomic dysfunction can last for years, and in some cases never recovers at all (Eaton, et al., 2008; Jokanović, Kosanović, Brkić, & Vukomanović, 2011). Ultimate prognosis is believed to be more dependent on CNS effects, with some cases even showing a worsening of symptoms over time rather than improvement (Jokanović, Kosanović, Brkić, & Vukomanović, 2011). Despite the severity of symptoms, there remains no specific treatment available for OPIDN patients (Faria, et al., 2018). Accordingly, there would be great benefit to understanding the molecular pathway of this disease as a possibility to develop preventative strategies or therapies that can mitigate symptoms and improve health outcomes.
Developments of AOP networks surrounding organophosphate esters have been previously proposed. In the last few years, a number of papers have been published attempting to devise extensive AOP networks on organophosphate compounds that include a variety of MIEs and AOs (Yan, et al., 2021; Wang, Li, Teng, Ji, & Wu, 2022; He, et al., 2024). However, these networks often have little to no focus on neurotoxicity and tend to focus more on differences between specific organophosphates leading to alternative AOs with underdeveloped or incomplete mechanisms linking initiating events and the various toxic endpoints. In most cases, there is a lack of a comprehensive KE pathway, no development of KERs, and no mention of NTE inhibition or the subsequent KEs outlined in the pathway that is proposed here. Aside from these above mentioned AOP networks, it has been noted previously that NTE inhibition is a widely accepted starting point for development of an AOP on OPIDN and that disruption of LPC homeostasis is likely involved (Faria, et al., 2018). While the creation of this AOP came from independent conclusions on the likely MIE and KEs, the conclusions expressed by Faria, et al. (2018) indicate that there is external support for the initial steps of this AOP.

Development strategy:
Literature reviews were conducted by searching through databases including PubMed and Google Scholar. Search terms included “organophosphates”, “OPIDN”, “OPIDP”, and “delayed neuropathy” used in combination with a variety of phrases such as “enzyme inhibition”, “demyelination”, “demyelinating lesions”, “weakness”, and “endogenous substrate.” After establishment of the general outline for the AOP, search terms broadened to commonly include the words “neuropathy target esterase”, “irreversible aging”, “lysolecithin”, “lysophosphatidylcholine”, “inflammation”, “chemokines”, “surfactant”, “membrane disruption”, “oligodendrocyte susceptibility”, and “oligodendrocyte death.” Exclusion criteria included publications that focused on nervous tissue damage that did not involve changes to oligodendrocytes or myelin considering that this pathway focused on a single mechanism of a larger overall AOP network, and the goal was to specifically focus on progression of demyelination causing delayed neuropathy. Additional resources were also identified in the references of publications explored during database searches and were used to further develop KEs.

Overall assessment:
Inhibition of esterase enzymes is widely understood to lead to neurotoxic outcomes. This is the case outlined in the above AOP linking NTE inhibition to delayed peripheral neuropathy, particularly in the context of organophosphate pesticide exposures causing OPIDN. The essentiality of each KE, biological plausibility of KER’s, and the available empirical evidence can each be considered to better assess the strength in this AOP (Tables 1 and 2). Ratings of each of these features were in accordance with previously established definitions used in other AOP developments (Lowe, et al., 2017). Briefly, essentiality was considered high with direct evidence, moderate with indirect evidence, and low with no or contradictory evidence of the KE. Biological plausibility and empirical support were considered high with extensive understanding of a KER or multiple studies showing changes, while moderate and low ratings relied on associations with analogous events with gaps or inconsistencies present.
The essentiality of the key events appears to be moderate to high throughout this pathway. The MIE and KE3 have notably strong essentiality as incomplete NTE activation or survival of oligodendrocytes and the myelin sheath clearly and consistently demonstrate a lack of delayed neuropathy development through this mechanism. While certain events such as KE1 are difficult to alter in a system replicable to the changes caused by the MIE, and KE2 lack any studies investigating its essentiality, the intermediate KE of inflammation also appears to show high essentiality. This can be concluded considering that blockage of the inflammatory response results in far less oligodendrocyte death and a near complete loss of demyelination.
One major strength of this AOP is the biological plausibility between each of the key events. The support of biological plausibility for each KER is considered moderate to high based on widely established and accepted understandings of these relationships. Further, certain relationships have a clear link based on basic physiology and general biological knowledge. For example, since myelin is part of the cellular membrane of oligodendrocytes, death of these cells will result in the subsequent demyelination since living cells are required to maintain this sheath. The foundation of the biological plausibility was further used to develop some intermediate steps of this AOP because, while limited research has been conducted on the full mechanisms of OPIDN, data on the mechanisms of related demyelinating diseases can be used to inform likely steps in the disease development from the MIE.
Most of the empirical evidence for the KERs in this AOP can be rated as moderate. Studies are available in both in vitro and in vivo models to demonstrate many of these KERs. In some cases, such as the relationship between the MIE and KE1, there is a large variety of evidence available although conflicting results have been seen on whether there is truly a change in LPC levels alongside NTE inhibition in vivo. However, the test methods employed vary drastically in the selected organophosphates, doses, and test animal species. Therefore, the lack of observed LPC changes could be attributed to either using an organophosphate with a lower propensity to cause OPIDN or because the animal models were less sensitive to disease development considering that it is known that there are substantial species differences in OPIDN progression. Many other KERs do have evidence indicating that changes in the upstream KE influence changes in the downstream KE, although often times there is only one or two studies available and there is a lack of any dose-response or temporal information in the relationship. In general, the beginning and end of the AOP have a collection of studies demonstrating how organophosphates and structurally similar chemicals can induce the MIE or final KE, Demyelination, increased, leading to delayed neuropathy. However, studies investigating how these compounds can lead to mid-point KEs are largely unavailable hindering widespread connections throughout the proposed AOP mechanism. In particular, the KER between oligodendrocyte death and demyelination lacks direct empirical support, however, the biological plausibility of the relationship is considered to be high which allows this KER to still be considered as a likely mechanism in the AOP.

Essentiality of the key events:
Table 1: Overall assessment of the evidence supporting the AOP considering the essentiality of each key event (KE).
KE | KE description | Support on the essentiality of the KE | Defining question: are downstream KEs and/or the AO prevented if an upstream KE is blocked?
MIE: Neuropathy target esterase, inhibited | A 2-step inhibition of NTE blocks the enzyme’s lysophospholipase activity. | High | Repeated evidence that only compounds that undergo the both the inhibition and aging steps of NTE inhibition leads to OPIDN (Johnson, 1974; Clothier, 1979; Wijeyesakere, 2010). In cases where this second step does not occur, the characteristic delayed neuropathy of OPIDN does not present (Clothier, 1980).
KE1: Lysolecithin, increased | LPC is endogenously found around cell membranes and can act as a chemoattractant for inflammatory cells. | Moderate | Elevated LPC is known to be cytotoxic (McMurran, 2019; Liu, 2020). Modeling of this event has been scarce in experimental systems and while there is clear evidence of cell damage, the measured changes in LPC levels are inconsistent (Hou, 2008; Hou, 2009).
KE2: Lysolecithin cell membrane integration, increased | Integration into membranes increases as the local concentration of LPC raises. | Moderate | Although LPC integration into membranes has been shown to be able to occur, it has not yet been established whether neuropathy is hindered by blocking this event (Plemel, 2018).
KE3: Oligodendrocyte death, increased | Inflammatory death pathways, oxidative damage, sphingomyelinase-ceramide pathways, and genetic alterations can contribute to cell death. | High | Oligodendrocytes provide critical support to the nervous system and signal transduction pathways. Loss of this support leaves nervous tissue susceptible to damage (Birgbauer, 2004).
KE4: Demyelination, increased | Disintegration of myelin membranes which leaves axons exposure to injury and negatively impacts cell signaling. | High | Demyelination is consistently observed in neuropathic conditions (McMurran, 2019). The presence of demyelinating lesions have been shown to directly correlate to the presentation of neuropathic symptoms in animal models (Barnes, 1953; Hoffman, 1984).
AO: Delayed neuropathy, increased | Delayed neuropathy presents with both sensory and motor symptoms, and is a result of damage to numerous structures including axons and myelin. | High | Final step which is the physiologic presentation of OPIDN (Jokanović, 2011; Pannu, 2020). Long-lasting symptoms are frequently tied to damage of axons and myelin, which are characteristic to this disease (Ehrich, 2002).

Weight of evidence:
Table 2: Containing the biological plausibility and empirical support for each key event relationship (KER).
KER | Support for biological plausibility of the KER | Defining question: Is there a mechanistic (i.e. structural or functional) relationship between KEup and KEdown consistent with established biological knowledge? | Empirical support for the KER | Defining question: Does the empirical evidence support that a change in KEup leads to an appropriate change in KEdown? Does KEup occur at lower doses, earlier time points, and higher incidence than KEdown?
(MIE) NTE, inhibited leads to (KE1) LPS, increased | High | It is well established that inhibition of an enzyme will cause local accumulation of its preferred substrate, as is the case with NTE and the demonstrated endogenous substrate LPC (Park, 1990; Quistad, 2003). | Moderate | Both mouse and recombinant NTE have been shown to be able to hydrolyze LPC. Further, the level of LPC can be measured in a dose-dependent manner to determine the level of NTE inhibition that is occuring (van Tienhoven, 2002; Quistad, 2003; Vose, 2008). However, some studies have not seen this relationship following organophosphate administration, although this could be due to animal and organophosphate species differences (Hou, 2008; Hou, 2009).
(KE1) LPS, increased leads to (KE2) LPS cell membrane integration, increased | Moderate | There is wide acceptance that increased levels of LPC causes neurotoxicity, although the exact mechanism is still up for debate. Structural similarity to other surfactants indicates LPC can incorporate into cell membranes and disrupt the stability (Parsi, 2015; McMurran, 2019). | Moderate | Evidence is available from in vitro studies showing clear integration into cell membranes following lysolecithin application (Plemel, et al., 2017). However, there is a limited number of available studies and a lack of dose-response data on lysolecithin levels and rate of membrane incorporation.
(KE2) LPS cell membrane integration, increased leads to (KE3) Oligodendrocyte death, increased | Moderate | Investigations on general liposomal membranes have shown that high concentrations of lysolipids and phospholipids can lead to membrane integration (Farooqui, 2000). High levels of incorporation can increase membrane strain and is associated with cellular instability (Inoue, 1974). LPC specifically has demonstrated evidence of membrane integration in other cellular types, including erythrocyte and endothelial cells (Weltzien, 1979; Zhou, 2006). | Moderate | The rate of LPC cell membrane incorporation has been shown to closely correlate to the rate of oligodendrocyte death in in vitro testing, with evidence that KE4 only occurs once KE2 reaches a critical level (Plemel, 2018). The lack of studies investigating this relationship, however, lowers the rating of empirical support.
(KE3) Oligodendrocyte death, increased leads to (KE4) Demyelination, increased | High | It is widely accepted that overstimulation of the inflammatory response can cause tissue damage as the immune system inappropriately targets self-cells when rampant inflammation occurs (Antonelli, 2017; Haanen, 1995; van der Oever, 2010; Göbel, 2010). | High | Studies in cell lines and animal models have repeatedly shown that elevated levels of cytokines and leukocytes can each act directly on oligodendrocytes to instigate cell death (Patel, 2012; T cell-mediated cytotoxicity, 2001; Buntinx, 2004; Shi, 2015; Ousman, 2001). Further, studies have shown that inhibition of the inflammatory response significantly decreases oligodendrocyte death, supporting that inflammation occurs prior to and leads to cell death (Di Penta, 2013).
(KE4) Demyelination, increased leads to (AO) Delayed neuropathy, increased | High | It is widely understood that myelin is responsible for supporting the health and functionality of the CNS, and therefore demyelination can lead to a variety of neuropathic symptoms depending on the regions of the nervous sytem that suffer demyelinating lesions (Ohno, 2019). | High | Consistent evidence is available in numerous studies that demyelinating lesions are observed in animals suffering from the symptoms of delayed neuropathy during OPIDN. In addition to the number of studies observing this KER, there is a dose-response relationship between the MIE, KE5, and the AO both in severity of demyelination and the dose required for symptoms of the AO to appear (Barnes, 1953; Hoffman, 1984).

Known modulating factors:
Modulating Factor (MF) | Influence or Outcome | KER(s) involved
| |

References:
Antonelli, M., & Kushner, I. (2017). It's time to redefine inflammation. The FASEB Journal, 31(5), 1787-1791.
Barnes, J. M., & Denz, F. A. (1953). Experimental demyelination with organo-phosphorus compounds. Journal of Pathology and Bacteriology, 65(2), 597-605.
Birgbauer, E., Rao, T. S., & Webb, M. (2004). Lysolecithin induces demyelination in vitro in a cerebellar slice culture system. Journal of Neuroscience Research, 78(2), 157-166.
Buntinx, M., Moreels, M., Vandenabeele, F., Lambrichts, I., Raus, J., Steels, P., . . . Ameloot, M. (2004). Cytokine-induced cell death in human oligodendroglial cell lines: I. Synergistic effects of IFN-γ and TNF-α on apoptosis. Journal of Neuroscience Research, 76(6), 834-845.
Clothier, B., & Johnson, M. K. (1979). Rapid Aging of Neurotoxic Esterase after Inhibition by Di-isopropyl Phosphorofluoridate. Biochemical Journal, 177(2), 549-558.
Clothier, B., & Johnson, M. K. (1980). Reactivation and Aging of Neurotoxic Esterase Inhibited by a Variety of Organophosphorus Esters. Biochemical Journal, 185(3), 739-747.
Di Penta, A., Moreno, B., Reix, S., Fernandez-Diez, B., Villanueva, M., Errea, O., . . . Villoslada, P. (2013). Oxidative Stress and Proinflammatory Cytokines Contribute to Demyelination and Axonal Damage in a Cerebellar Culture Model of Neuroinflammation. PLOS One, 8(2), e54722.
Eaton, D. L., Daroff, R. B., Autrup, H., Bridges, J., Buffler, P., & Costa, L. G. (2008). Review of the Toxicology of Chlorpyrifos With an Emphasis on Human Exposure and Neurodevelopment. Critical Reviews in Toxicology, 38(sup2), 1-125.
Ehrich, M., & Jortner, B. S. (2002). Organophosphate-Induced Delayed Neuropathy. In E. J. Massaro, Handbook of Neurotoxicology (pp. 17–27). Totowa, NJ: Humana Press.
Faria, M., Fuertes, I., Prats, E., Abad, J. L., Padrós, F., Gomez-Canela, C., . . . Raldúa, D. (2018). Analysis of the neurotoxic effects of neuropathic organophosphorus compounds in adult zebrafish. Scientific Reports, 8, 4844.
Farooqui, A. A., Horrocks, L. A., & Farooqui, T. (2000). Glycerophospholipids in brain: their metabolism, incorporation into membranes, functions, and involvement in neurological disorders. Chemistry and Physics of Lipids, 106(1), 1-29.
Göbel, K., Melzer, N., Herrmann, A. M., Schuhmann, M. K., Bittner, S., Ip, C. W., . . . Wiendl, H. (2010). Collateral Neuronal Apoptosis in CNS Gray Matter. Glia, 58(4), 469-480.
Haanen, C., & Vermes, I. (1995). Apoptosis and inflammation. Mediators of Inflammation, 4, 5-15.
He, W., Ding, J., Gao, N., Zhu, L., Zhu, L., & Feng, J. (2024). Elucidating the toxicity mechanisms of organophosphate esters by adverse outcome pathway network. Archives of Toxicology, 98, 233–250.
Hoffman, D. J., Sileo, L., & Murray, H. C. (1984). Subchronic organophosphorus ester-induced delayed neurotoxicity in mallards. Toxicology and Applied Pharmacology, 75(1), 128-136.
Hou, W.-Y., Long, D.-X., & Wu, Y.-J. (2009). The Homeostasis of Phosphatidylcholine and Lysophosphatidylcholine in Nervous Tissues of Mice was not Disrupted after Administration of Tri-o-cresyl Phosphate. Toxicological Sciences, 109(2), 276–285.
Hou, W.-Y., Long, D.-X., Wang, H.-P., Wang, Q., & Wu, Y.-J. (2008). The homeostasis of phosphatidylcholine and lysophosphatidylcholine was not disrupted during tri-o-cresyl phosphate-induced delayed neurotoxicity in hens. Toxicology, 252(1-3), 56-63.
Inoue, K., & Kitagawa, T. (1974). Effect of exogenous lysolecithin of liposomal membranes its relation to membrane fluidity. Biochimica et Biophysica Acta, 363(3), 361-372.
Johnson, M. K. (1974). The primary biochemical lesion leading to the delayed neurotoxic effects of some organophosphorus esters. Journal of Neurochemistry, 23(4), 785–789.
Jokanović, M., Kosanović, M., Brkić, D., & Vukomanović, P. (2011). Organophosphate induced delayed polyneuropathy in man: an overview. Clinical Neurology and Neurosurgery, 113(1), 7-10.
Liu, P., Zhu, W., Chen, C., Yan, B., Zhu, L., Chen, X., & Peng, C. (2020). The mechanisms of lysophosphatidylcholine in the development of diseases. Life Sciences, 247, 117443.
Lowe, F. J., Luettich, K., Talikka, M., Hoang, V., Haswell, L. E., Hoeng, J., & Gaca, M. D. (2017). Development of an Adverse Outcome Pathway for the Onset. Applied In Vitro Toxicology, 3(1), 131-148.
McMurran, C. E., Zhao, C., & Franklin, R. J. (2019). Toxin-Based Models to Investigate Demyelination and Remyelination. In D. A. Lyons, & L. Kegel, Oligodendrocytes: Methods and Protocols (pp. 377–396). Springer.
Merwin, S. J., Obis, T., Nunez, Y., & Re, D. B. (2017). Organophosphate neurotoxicity to the voluntary motor system on the trail of environment-caused amyotrophic lateral sclerosis: the known, the misknown, and the unknown. Archives of Toxicology, 91, 2939–2952.
Ohno, N., & Ikenaka, K. (2019). Axonal and neuronal degeneration in myelin diseases. Neuroscience Research, 139, 48-57.
Ousman, S. S., & David, S. (2001). MIP-1α, MCP-1, GM-CSF, and TNF-α Control the Immune Cell Response That Mediates Rapid Phagocytosis of Myelin from the Adult Mouse Spinal Cord. The Journal of Neuroscience, 21(13), 4649–4656.
Pannu, A. K., Bhalla, A., Vishnu, R. I., Dhibar, D. P., Sharma, N., & Vijayvergiya, R. (2020). Organophosphate induced delayed neuropathy after an acute cholinergic crisis in self-poisoning. Clinical Toxicology, 59(6), 488-492.
Park, B. K., & Kitteringham, N. R. (1990). Assessment of enzyme induction and enzyme inhibition in humans: toxicological implications. Xenobiotica, 20(11), 1171-1185.
Parsi, K. (2015). Interaction of detergent sclerosants with cell membranes. Phlebology, 30(5), 306-315.
Patel, J., & Balabanov, R. (2012). Molecular Mechanisms of Oligodendrocyte Injury in Multiple Sclerosis and Experimental Autoimmune Encephalomyelitis. International Journal of Molecular Sciences, 13(8), 10647-10659.
Plemel, J. R., Michaels, N. J., Weishaupt, N., Caprariello, A. V., Keough, M. B., Rogers, J. A., . . . Yong, V. W. (2018). Mechanisms of lysophosphatidylcholine-induced demyelination: A primary lipid disrupting myelinopathy. Glia, 66(2), 327-347.
Quistad, G. B., Barlow, C., Winrow, C. J., Sparks, S. E., & Casida, J. E. (2003). Evidence that mouse brain neuropathy target esterase is a lysophospholipase. Proceedings of the National Academy of Sciences, 100(13), 7983-7987.
Richardson, R. J., Fink, J. K., Glynn, P., Hufnagel, R. B., Makhaeva, G. F., & Wijeyesakere, S. J. (2020). Neuropathy target esterase (NTE/PNPLA6) and organophosphorus compound-induced delayed neurotoxicity (OPIDN). In M. Aschner, & L. G. Costa, Advances in Neurotoxicology (Vol. 4, pp. 1-78). Academic Press.
Shi, H., Hu, X., Leak, R. K., Shi, Y., An, C., Suenaga, J., . . . Gao, Y. (2015). Demyelination as a Rational Therapeutic Target for Ischemic or Traumatic Brain Injury. Experimental Neurology, 272, 17–25.
van den Oever, I. A., Raterman, H. G., Nurmohamed, M. T., & Simsek, S. (2010). Endothelial Dysfunction, Inflammation, and Apoptosis in Diabetes Mellitus. Mediators of Inflammation, 2010.
van Tienhoven, M., Atkins, J., Li, Y., & Glynn, P. (2002). Human Neuropathy Target Esterase Catalyzes Hydrolysis of Membrane Lipids. Journal of Biological Chemistry, 277(23), 20942-20948.
Vose, S. C., Fujioka, K., Gulevich, A. G., Lin, A. Y., Holland, N. T., & Casida, J. E. (2008). Cellular function of neuropathy target esterase in lysophosphatidylcholine action. Toxicology and Applied Pharmacology, 232(3), 376-383.
Wang, X., Li, F., Teng, Y., Ji, C., & Wu, H. (2022). Potential adverse outcome pathways with hazard identification of organophosphate esters. Science of The Total Environment, 851, 158093.
Weltzien, H. U. (1979). Cytolytic and membrane-perturbing properties of lysophosphatidylcholine. Biochimica et Biophysica Acta, 559(2-9), 259–287.
Wijeyesakere, S. J., & Richardson, R. J. (2010). Neuropathy Target Esterase. In R. Krieger, Hayes' Handbook of Pesticide Toxicology (pp. 1435-1455). Academic Press.
Yan, Z., Jin, X., Liu, D., Hong, Y., Liao, W., Feng, C., & Bai, Y. (2021). The potential connections of adverse outcome pathways with the hazard identifications of typical organophosphate esters based on toxicity mechanisms. Chemosphere, 266, 128989.
Zhou, L., Shi, M., Guo, Z., Brisbon, W., Hoover, R., & Yang, H. (2006). Different Cytotoxic Injuries Induced by Lysophosphatidylcholine and 7-Ketocholesterol in Mouse Endothelial Cells. Endothelium, 13(3), 213–226.